The construction of GDO@CM and its mechanisms of action in repairing the intestinal barrier
PMC13104641

Possible Homo sapiens genes, matched automatically to the figure's text: CAT, ARG1, APP, CD74
